Ortholog: RNA-binding protein 46
KEGG ortholog K25082
Symbol: RBM46

Functional classification
  KEGG Orthology (KO) > Brite Hierarchies > Protein families: signaling and cellular processes > Domain-containing proteins not elsewhere classified
  Domain-containing proteins not elsewhere classified > Other domain-containing proteins > RRM domain-containing proteins

Genes in model organisms
  Homo sapiens (human): RBM46
  Mus musculus (house mouse): Rbm46
  Rattus norvegicus (rat): Rbm46
  Danio rerio (zebrafish): rbm46

References
  Wang C et al. Rbm46 regulates trophectoderm differentiation by stabilizing Cdx2 mRNA in early mouse embryos. Stem Cells Dev 24:904-15 (2015) PMID:25397698
